Pathway figure: Model for how cytosine deamination, base excision repair, and Mlh1-Mlh3 cleavage cooperate to cause R-loop–induced CAG repeat fragility and contractions
Paper: Cytosine deamination and base excision repair cause R-loop–induced CAG repeat fragility and instability in Saccharomyces cerevisiae. Xiaofeng A. Su, et al. Proc Natl Acad Sci U S A. 2017 Oct 3;114(40):E8392-E8401. PMC5635916, F6
Candidate Homo sapiens genes, from OCR of the figure and alias matching: MLH1, MLH3, EXO1, RAD1

Caption: Model for how cytosine deamination, base excision repair, and Mlh1-Mlh3 cleavage cooperate to cause R-loop–induced CAG repeat fragility and contractions. Transcription through the CAG repeat promotes the formation of R-loops, and this is exacerbated in the rnh1Δrnh201Δ mutants. Formation of R-loops can promote hairpin formation on the nontemplate strand. Cytosine DNA on the exposed ssDNA is deaminated by Fcy1. Ung1 incises the uracil before or after R-loops are displaced by incoming transcription, leaving abasic sites. Due to hairpin formation at the repeats, slipped-stranded structures can form after the R-loop is displaced. Apn1 cleaves abasic sites and creates DNA nicks, which can be further processed into single-stranded gaps by Exo1, Rad2, and Rad1. Fill-in synthesis can create a shorter tract of repeats by skipping the template hairpin, resulting in a CAG contraction (Right). The R-loop or slipped-stranded structure may also be directly recognized and cleaved by MutLγ to cause R-loop–dependent fragility (Left). In addition, some MutLγ-dependent events occur after action by Fcy1 and Apn1 (arrow from right pathway). For example, dU:dG mismatches could be cleaved by the Mlh1/Mlh3 (MutLγ) nuclease, predicted to act on both strands to create a DSB, or nicks created by BER action at dUTPs may direct MutLγ-dependent nicking on the opposite strand. Rad52-dependent DNA repair is crucial to heal the breaks and reduce YAC end loss.
